Type: synthetic organic, approved drug

Targets:
1. epidermal growth factor receptor [EGFR] (inhibitor, inhibition; pIC50 8.0; human; PMID 12467226)
2. erb-b2 receptor tyrosine kinase 2 [ERBB2] (inhibitor, inhibition; pKi 7.9; human; PMID 15374980)
3. erb-b2 receptor tyrosine kinase 2 [ERBB2] (inhibitor, inhibition; pKd 8.1; human; PMID 22037378)
4. erb-b2 receptor tyrosine kinase 2 [ERBB2] (inhibitor, inhibition; pIC50 8.0; human; PMID 12467226)

Ligand: lapatinib